Amino acid metabolism: Lysine degradation in Plasmodium knowlesi strain H
Subsystem of iAM_Pk459, a genome-scale metabolic model of Plasmodium knowlesi strain H. It holds 1 reaction and 1 gene.
The model file names no subsystems; reactions are grouped by the subsystem or pathway that their identifiers have in BiGG, VMH, KEGG or MetaCyc, so a group may be only a fragment of its pathway.

- 2-Oxoglutarate + H+ + L-Lysine + NADPH -> H2O + NADP+ + L Saccharopine in the cytosol. L-lysine-alpha-ketoglutarate reductase, encoded by PKNH_0401800.